Relations of Homo sapiens CNOT6LP1 in Comparative Toxicogenomics Database, through Pathway Commons

CNOT6LP1 is affected by sodium arsenite [PMID 34032870].